Disease: Neurodegeneration due to cerebral folate transport deficiency
KEGG disease H01295
Category: Neurodegenerative disease

Neurodegeneration due to cerebral folate transport deficiency is an autosomal recessive disorder of brain specific folate deficiency, characterized by severe developmental regression, movement disturbances, epilepsy, and leukodystrophy. Folate-receptor alpha (FOLR1) is of central importance for folate transport across the blood brain barrier via the choroid plexus. It has been reported that mutations in FOLR1 cause this disease. Folinic acid therapy can reverse the clinical symptoms and improve brain abnormalities and function.

Genes:
* FOLR1 (folate receptor alpha)

Pathways:
* Endocytosis (hsa04144)

Classification:
* Human diseases in ICD-11 classification > 05 Endocrine, nutritional or metabolic diseases > Metabolic disorders > Disorders of metabolite absorption or transport > 5C63  Disorders of vitamin or non-protein cofactor absorption or transport

Cross-references:
* ICD-11: 5C63.1
* MeSH: C567791
* OMIM: 613068

References:
* Steinfeld R et al. Folate receptor alpha defect causes cerebral folate transport deficiency: a treatable neurodegenerative disorder associated with disturbed myelin metabolism. Am J Hum Genet 85:354-63 (2009) doi:10.1016/j.ajhg.2009.08.005
* Cario H et al. Congenital null mutations of the FOLR1 gene: a progressive neurologic disease and its treatment. Neurology 73:2127-9 (2009) doi:10.1212/WNL.0b013e3181c679df
